11,12-epoxy-5,8,14-eicosatrienoic acid
Homo sapiens, Comparative Toxicogenomics Database, MeSH C046783

Interactions in context:
- 11,12-epoxy-5,8,14-eicosatrienoic acid inhibits the reaction [Terfenadine analog results in decreased phosphorylation of AKT1 protein] (PMID 19289568)
- 11,12-epoxy-5,8,14-eicosatrienoic acid inhibits the reaction [Terfenadine analog results in increased expression of CD82 protein] (PMID 19289568)
- CYP2C8 protein results in increased chemical synthesis of 11,12-epoxy-5,8,14-eicosatrienoic acid (PMID 12675279)
- CYP2C9 protein results in increased chemical synthesis of 11,12-epoxy-5,8,14-eicosatrienoic acid (PMID 12675279)
- Sulfaphenazole inhibits the reaction [CYP2C9 protein results in increased chemical synthesis of 11,12-epoxy-5,8,14-eicosatrienoic acid] (PMID 12675279)
- CYP3A4 protein results in increased chemical synthesis of 11,12-epoxy-5,8,14-eicosatrienoic acid (PMID 12675279)
- Ketoconazole inhibits the reaction [CYP3A4 protein results in increased chemical synthesis of 11,12-epoxy-5,8,14-eicosatrienoic acid] (PMID 12675279)
- 11,12-epoxy-5,8,14-eicosatrienoic acid inhibits the reaction [Terfenadine analog results in decreased phosphorylation of EGFR protein] (PMID 19289568)
- 11,12-epoxy-5,8,14-eicosatrienoic acid results in increased phosphorylation of and results in increased activity of EGFR protein (PMID 20804500)
- 14,15-eicosa-5-enoic acid inhibits the reaction [11,12-epoxy-5,8,14-eicosatrienoic acid results in increased phosphorylation of and results in increased activity of EGFR protein] (PMID 20804500)
- 11,12-epoxy-5,8,14-eicosatrienoic acid inhibits the reaction [Terfenadine analog results in increased expression of NME1 protein] (PMID 19289568)

Effects on cell and tissue processes:
- [12-Hydroxy-5,8,10,14-eicosatetraenoic Acid affects arachidonic acid metabolic process] which results in decreased chemical synthesis of 11,12-epoxy-5,8,14-eicosatrienoic acid, in Heart Ventricles, Myocytes, Cardiac, Cells, Cultured (PMID 25600587)
